Organism: Lactobacillaceae
Source: RegPrecise 3
Regulator type: Transcription factor
Regulation mode: repressor
Genomes: Lactobacillus sakei subsp. sakei 23K (2 genes); Lactobacillus brevis ATCC 367 (3 genes)
Most common sites: ATGTTAACGATAACAT, ATGTTAACGTGTGCAG

Regulated gene orthologs, most conserved first:
- uxaC (Uronate isomerase (EC 5.3.1.12)): 2 of 2 genomes (LSA0129, LVIS_0150)
- exuR (Predicted hexuronate utilization transcriptional regulator ExuR, LacI family): 1 of 2 genomes (LSA0130)
- uxaT (Predicted hexuronate transporter): 1 of 2 genomes (LVIS_0148)
- uxaE (Tagaturonate epimerase): 1 of 2 genomes (LVIS_0149)

Regulog: ExuR - Lactobacillaceae
Biological process: Glucuronate utilization; Galacturonate utilization
Effector: Galacturonate; Glucuronate
Regulator family: LacI
